A drug

Properties
- Formula: C26H35FO6
- Exact mass: 462.2418
- Mol weight: 462.55

Efficacy
- Anti-inflammatory

Name of this drug: Amcinafal (USAN/INN)
KEGG drug D02886

Cross-references
- CAS: 3924-70-7
- PubChem: 17397043
- LigandBox: D02886
- NIKKAJI: J8.275I
